ClC-Kb/2 expression and function in the distal nephron
New perspective of ClC-Kb/2 Cl− channel physiology in the distal renal tubule. Oleg Zaika, et al. Am J Physiol Renal Physiol. 2016 May 15;310(10):F923-F930. PMC5002062, F1

ClC-Kb/2 expression and function in the distal nephron. A: schematic representation of electrolyte transport in the thick ascending limb (TAL, top) and distal convoluted tubule (DCT, bottom). ClC-Kb/2 mediates basolateral Cl− exit participating in transcellular Cl− reabsorption together with the apically localized NKCC2 (Slc12A1) and NCC (Slc12A3) in the TAL and DCT, respectively. Activity of the Na+-K+-ATPase and K+ Kir4.1/5.1 (KCNJ10/16) channel determines basolateral membrane voltage, creating favorable electrochemical gradient for ClC-Kb/2-mediated Cl− current. In addition, electroneutral K+-Cl− exit via KCC4 is outlined. Cl− dependency of the with-no-lysine (WNK)/Ste20-like proline-alanine rich kinase (SPAK) signaling network is shown for DCT. A similar pathway likely operates in TAL, but the direct experimental evidence is missing. B: schematic representation of electrolyte transport in the cortical collecting duct (CCD). Principal cells express the epithelial sodium channel (ENaC) on the apical side and Kir4.1/5.1 and Na+-K+-ATPase on the basolateral membrane to control Na+ reabsorption and K+ secretion via the apical ROMK channel. H+ (type A)- and HCO3− (type B)-secreting cells regulate acid-base balance and mediate transcellular Cl− reabsorption via Slc4A11 and Slc26A4 (pendrin) anion exchangers and basolateral ClC-Kb/2 Cl− channel, respectively.

Automatic matches of the figure's words to Homo sapiens gene names (unchecked): SLC4A11, WNK1, WNK4
